Proposed model of the cell autophagy induced by SAHA and TRAIL DR5-CTSB in breast cancer cell lines
TRAIL DR5-CTSB crosstalk participates in breast cancer autophagy initiated by SAHA. Han Han, et al. Cell Death Discov. 2017;3:17052. PMC5629629, Figure 8

The proposed model of the cell autophagy induced by SAHA and TRAIL DR5-CTSB in breast cancer cell lines. TRAIL DR5 was involved in SAHA-induced autophagy with up-regulation of CTSB. Activity changes of MAPK and TOR signaling pathway were involved in the response to SAHA and TRAIL DR5. As important regulators, ATG4B and LC3-II functioned as targets and facilitated the release of engulfed cargo in autophagolysosome.

Text mining of the figure suggests these Homo sapiens genes: CTSB, MTOR, ATG4B
